NDST1: pathway-derived functional interactions
Reactome functional interaction network. Organism: Homo sapiens.

- NDST1 acts on [catalysis] AGRN, GPC1, GPC2, GPC3, GPC4, GPC5, GPC6, HSPG2, SDC1, SDC2, SDC3, SDC4.